Alpha-ribazole biosynthesis in Novosphingobium aromaticivorans (strain ATCC 700278 / DSM 12444 / CCUG 56034 / CIP 105152 / NBRC 16084 / F199)

Class: Nucleoside biosynthesis

Sub-pathway: alpha-ribazole from 5,6-dimethylbenzimidazole
Step 1 of 2: Nicotinate-nucleotide--dimethylbenzimidazole phosphoribosyltransferase, gene cobT (Saro_0328), UniProt Q2GBJ7, EC 2.4.2.21
  5,6-dimethylbenzimidazole + nicotinate beta-D-ribonucleotide = alpha-ribazole 5'-phosphate + nicotinate + H(+) [RHEA:11196]
  Evidence for the pathway: by sequence model
